Text mining of the figure suggests these Homo sapiens genes: G6PD, RPE, TKT

Caption: The pentose phosphate pathway (PPP). The PPP branches after the first step of glycolysis and goes back to fructose 6-phosphate and glyceraldehyde 3-phosphate in the glycolytic and gluconeogenic pathway. The PPP produces R5P and NADPH for biosynthesis and redox regulation. Enzymes in the oxidative and non-oxidative PPP are shaded in green.
Paper: The Role of the Pentose Phosphate Pathway in Diabetes and Cancer. Tongxin Ge, et al. Front Endocrinol (Lausanne). 2020;11:365. PMC7296058, F1
Pathway figure: Pentose phosphate pathway (PPP)
